Organism: Rattus norvegicus
Source: PhosphoSitePlus regulatory sites

Modified sites with a known effect (3):
- T117 phosphorylation: DFPKKPLtPYFRFFM | domain HMG_box | process: transcription, inhibited | PMID 11741541
- T201 phosphorylation: DIPEKPKtPQQLWYT | domain HMG_box | process: transcription, inhibited | PMID 11741541
- S389 phosphorylation: INKKQTTsPASKKPS | function: molecular association, regulation | process: transcription, induced; transcription, altered | protein binding: POLR1A (induced); TIF1B (induced); p14ARF (disrupted) | PMID 17182730; 20943765

Protein: Ubtf (upstream binding transcription factor)
Protein type: DNA-binding; Nucleolus; Transcription factor
UniProt: P25977
